MNXR185733: reaction in the MetaNetX namespace

Reaction: (Z)-1-(glutathion-S-yl)-N-hydroxy-omega-(methylsulfanyl)octan-1-imine + Flavin + 2 H2O = (E)-8-(methylsulfanyl)octanal oxime + glutathione + Reduced flavin + O2
Not balanced or not checked.
Compounds:
- (Z)-1-(glutathion-S-yl)-N-hydroxy-omega-(methylsulfanyl)octan-1-imine (MNXM10456; metacycM:CPD-12402), C19H33N4O7S2, charge -1, SMILES CSCCCCCCC/C(=N/O)SC[C@H](NC(=O)CC[C@H]([NH3+])C(=O)[O-])C(=O)NCC(=O)[O-]
- Flavin (MNXM729101; seedM:cpd11630), C12H9N4O2*, charge 0, SMILES [*]N1C2=CC(C)=C(C)C=C2N=C2C(=O)NC(=O)N=C21
- H2O (WATER; mnx:WATER), H2O, charge 0, SMILES [H]O[H]
- (E)-8-(methylsulfanyl)octanal oxime (MNXM3521; chebi:134684), C9H19NOS, charge 0, SMILES CSCCCCCCC/C=N/O
- glutathione (MNXM490899; chebi:57925), C10H16N3O6S, charge -1, SMILES [NH3+][C@@H](CCC(=O)N[C@@H](CS)C(=O)NCC(=O)[O-])C(=O)[O-]
- Reduced flavin (MNXM728242; seedM:cpd21035), C12H11N4O2*, charge 0, SMILES [*]N1C2=CC(C)=C(C)C=C2NC2C(=O)NC(=O)N=C21
- O2 (MNXM735438; chebi:15379), O2, charge 0, SMILES O=O

The same reaction in each source database:
- ModelSEED rxn44451: O2 + GSH + 8-Methylthiooctanaldoxime + Reduced flavin = 2 H2O + H+ + Flavin + 8-methylthiooctylhydroximoyl-glutathione
